SNX19 (sorting nexin 19)
Signalling relations curated in SPIKE. Organism: Homo sapiens.

- Interacts with: PTPRN (Y2H) [PMID 16273344, 17145710]